Bile salt synthetic pathways
Evolutionary diversity of bile salts in reptiles and mammals, including analysis of ancient human and extinct giant ground sloth coprolites. Lee R Hagey, et al. BMC Evol Biol. 2010;10:133-133. PMC2886068, F2

Bile salt synthetic pathways. The enzymatic pathways involved in bile salt synthesis have so far been elucidated only in humans and rodents. The pathway shown is the 'neutral' pathway, as opposed to the 'acidic' pathway that modifies the side-chain before the steroid nucleus [,]. The ultimate production of the default C24 bile acid chenodeoxycholic acid (CDCA) requires multiple changes to the original cholesterol structure including 7α-hydroxylation, isomerization of the C-5 - C-6 double bond (from cholesterol) to form a Δ4 compound coupled with oxidation of the 3β-hydroxy group to a 3-oxo group, stereospecific reduction of the 3-oxo group to a 3α-hydroxy group, hydroxylation of the terminal carbon atom of the side-chain, oxidation of the side-chain (to form a C27 bile acid), and shortening of the side-chain. Animals using C27 bile alcohols or C27 bile acids as their primary bile salts presumably require fewer enzymatic steps than those synthesizing C24 bile acids. The enzymes involved in 5α-reduction leading to 5α-bile salts are currently unknown. The stem C27 5β-bile alcohol would be 3α,7α,27-trihydroxy-5β-cholestan, while the stem C27 5β-bile acid would be 3α,7α-dihydroxy-5β-cholestan-27-oic acid. Note that some steps in the pathway require more than one enzyme (e.g., isomerization of the 3β-hydroxy group of cholesterol to the 3α configuration), whereas some enzymes (e.g., CYP27A1) can catalyze more than one reaction. Double bonds or additional hydroxyl groups may be added to the nucleus or side-chain, either on an intermediate or on the completed stem bile alcohol or acid.

Text mining of the figure suggests these Homo sapiens genes: CYP7A1, HSD3B7, CYP27A1
